Protoporphyrin-IX biosynthesis in Chlorobium phaeovibrioides (strain DSM 265 / 1930) (Prosthecochloris vibrioformis (strain DSM 265))

Class: Porphyrin-containing compound metabolism

Sub-pathway: 5-aminolevulinate from L-glutamyl-tRNA(Glu)
Step 1 of 2: Glutamyl-tRNA reductase, gene hemA (Cvib_1244), UniProt A4SFJ7, EC 1.2.1.70
  (S)-4-amino-5-oxopentanoate + tRNA(Glu) + NADP(+) = L-glutamyl-tRNA(Glu) + NADPH + H(+) [RHEA:12344]
  Function: Catalyzes the NADPH-dependent reduction of glutamyl-tRNA(Glu) to glutamate 1-semialdehyde (GSA).
  Evidence for the pathway: by sequence model
Step 2 of 2: Glutamate-1-semialdehyde 2,1-aminomutase, gene hemL (Cvib_1681), UniProt A4SGT2, EC 5.4.3.8
  (S)-4-amino-5-oxopentanoate = 5-aminolevulinate [RHEA:14265]
  Cofactors: pyridoxal 5'-phosphate
  Location: Cytoplasm
  Evidence for the pathway: by sequence model

Sub-pathway: coproporphyrinogen-III from 5-aminolevulinate
Step 2 of 4: Porphobilinogen deaminase, gene hemC (Cvib_1245), UniProt A4SFJ8, EC 2.5.1.61
  4 porphobilinogen + H2O = hydroxymethylbilane + 4 NH4(+) [RHEA:13185]
  Cofactors: dipyrromethane
  Function: Tetrapolymerization of the monopyrrole PBG into the hydroxymethylbilane pre-uroporphyrinogen in several discrete steps.
  Evidence for the pathway: by sequence model
Step 4 of 4: Uroporphyrinogen decarboxylase, gene hemE (Cvib_1635), UniProt A4SGN6, EC 4.1.1.37
  uroporphyrinogen III + 4 H(+) = coproporphyrinogen III + 4 CO2 [RHEA:19865]
  Location: Cytoplasm
  Evidence for the pathway: by sequence model
